SynGO synapse annotation of Actbl2
GO-CAM causal activity model. Organism: Mus musculus.
Rationale: Using VGLUT1 Venus Knock In Mice, synaptosomes were purified using sucrose sedimentation followed by FAC sorting (titled Fluorescence Activated Synaptosome Sorting (FASS) in the paper). Samples were then separated using SDS-PAGE and then analyzed by LC-MS/MS.. Experimental description: GENERATION OF VGLUT1VENUS KI MICE. The targeting vector was constructed on the basis of a 14 kb genomic clone of the VGLUT1 locus in pBluescript, which had been isolated from a λFIXII genomic library of the SV129 mouse strain (Stratagene). In the targeting vector, the STOP codon in the last coding exon (exon 12) of the VGLUT1 gene was replaced in-frame by a venus-loxP-neor-loxP cassette using recombineering techniques with engineered primers. The Venus cDNA was kindly provided by Dr. A. Miyawaki (RIKEN, Wako, Japan), and the recombineering toolbox was provided by Dr. N. Copeland (NCI, Frederick, MD). The venus-loxP-neor-loxP cassette was inserted between a 6.7 kb genomic sequence in 5' position and a 7.9 kb genomic sequence in 3' position (Fig. 1C). Mice carrying the mutated VGLUT1VenusNeo gene (VGLUT1vn/+) were generated by homologous recombination in embryonic stem cells (SV129/ola) as described previously (Thomas and Capecchi, 1987; Augustin et al., 1999) and identified by Southern blotting or PCR (Fig. 1D,E). To eliminate deleterious effects of the neomycin resistance gene, we crossed heterozygous VGLUT1vn/+ mice with EIIa-cre mice that express Cre recombinase in early embryonic stages (Lakso et al., 1996). Successfully recombined VGLUT1Venus alleles (v/+) in offspring from these interbreedings were genotyped by PCR (Fig. 1D). Except for initial comparative analyses of VGLUT1VenusNeo and VGLUT1Venus mice (Fig. 1), Cre recombined VGLUT1Venus mice were used for all experiments. All experiments were performed with littermates derived from crossing heterozygous VGLUT1v/+ or homozygous VGLUT1v/v mice (F2 SV129/ola × C57BL/6 genetic background). All live imaging experiments were performed on VGLUT1v/v mice. The probe used for embryonic stem (ES) cell screening by Southern blot was amplified from the VGLUT1 locus. It is located on the mouse chromosome 7 contig NT_039424.7 at position 6081938-6082223. The following oligonucleotides were used for genotyping PCRs: 9420, CTGGCTGGCAGTGACGAAAG; 9421, CGCTCAGGCTAGAGGTGTATGGA; 9423, CTTCAAGATCCGCCACAACATCG; 4174, CGCATCGCCTTCTATCGCCTTCTT. Oligonucleotides 9420 and 9421 were used to amplify the WT VGLUT1 allele, oligonucleotides 9421 and 9423 were used to amplify the VGLUT1v allele, and oligonucleotides 9421 and 4174 were used to amplify the VGLUT1vn allele. (Herzog et. al. In vivo imaging of intersynaptic vesicle exchange using VGLUT1 Venus knock-in mice. J Neurosci 2011 Oct 26: 31(43): 15544-59. PMID: 22031900)GENERATION OF VGLUT1VENUS KI MICE. The targeting vector was constructed on the basis of a 14 kb genomic clone of the VGLUT1 locus in pBluescript, which had been isolated from a λFIXII genomic library of the SV129 mouse strain (Stratagene). In the targeting vector, the STOP codon in the last coding exon (exon 12) of the VGLUT1 gene was replaced in-frame by a venus-loxP-neor-loxP cassette using recombineering techniques with engineered primers. The Venus cDNA was kindly provided by Dr. A. Miyawaki (RIKEN, Wako, Japan), and the recombineering toolbox was provided by Dr. N. Copeland (NCI, Frederick, MD). The venus-loxP-neor-loxP cassette was inserted between a 6.7 kb genomic sequence in 5' position and a 7.9 kb genomic sequence in 3' position (Fig. 1C). Mice carrying the mutated VGLUT1VenusNeo gene (VGLUT1vn/+) were generated by homologous recombination in embryonic stem cells (SV129/ola) as described previously (Thomas and Capecchi, 1987; Augustin et al., 1999) and identified by Southern blotting or PCR (Fig. 1D,E). To eliminate deleterious effects of the neomycin resistance gene, we crossed heterozygous VGLUT1vn/+ mice with EIIa-cre mice that express Cre recombinase in early embryonic stages (Lakso et al., 1996). Successfully recombined VGLUT1Venus alleles (v/+) in offspring from these interbreedings were genotyped by PCR (Fig. 1D). Except for initial comparative analyses of VGLUT1VenusNeo and VGLUT1Venus mice (Fig. 1), Cre recombined VGLUT1Venus mice were used for all experiments. All experiments were performed with littermates derived from crossing heterozygous VGLUT1v/+ or homozygous VGLUT1v/v mice (F2 SV129/ola × C57BL/6 genetic background). All live imaging experiments were performed on VGLUT1v/v mice. The probe used for embryonic stem (ES) cell screening by Southern blot was amplified from the VGLUT1 locus. It is located on the mouse chromosome 7 contig NT_039424.7 at position 6081938-6082223. The following oligonucleotides were used for genotyping PCRs: 9420, CTGGCTGGCAGTGACGAAAG; 9421, CGCTCAGGCTAGAGGTGTATGGA; 9423, CTTCAAGATCCGCCACAACATCG; 4174, CGCATCGCCTTCTATCGCCTTCTT. Oligonucleotides 9420 and 9421 were used to amplify the WT VGLUT1 allele, oligonucleotides 9421 and 9423 were used to amplify the VGLUT1v allele, and oligonucleotides 9421 and 4174 were used to amplify the VGLUT1vn allele. (Herzog et. al. In vivo imaging of intersynaptic vesicle exchange using VGLUT1 Venus knock-in mice. J Neurosci 2011 Oct 26: 31(43): 15544-59. PMID: 22031900)

Annotated activities:
1. activity of Actbl2 [cell fractionation, mass spectrometry: PMID 24413018]
   occurs in: synapse (part of glutamatergic synapse (part of forebrain)) [PMID 24413018]

Gene products: Actbl2